Possible Homo sapiens genes, matched automatically to the figure's text: CIB1, CLP1, PRF1

Caption: Model of Interaction with the b-Dependent Developmental Control Pathway.(A) Filamentous growth is triggered by bE/bW-dependent induction of rbf1 expression. Elevated levels of rbf1 are required and sufficient to trigger filamentous growth, G2 cell cycle arrest, the formation of appressoria, and penetration of the plant surface. During prepenetration stages of pathogenic development, the pathway is in its “off” state. Active signaling suppresses the formation of the infectious filament by reducing bE/bW and, as a consequence thereof, rbf1 transcript levels.(B) After plant penetration, activation of the leads to stabilization of Clp1 via the Cib1/Clp1 interaction. Concomitantly, stress tolerance is enhanced via this interaction, enabling constitutive activation of the and thereby efficient secretion of effector molecules during biotrophic development. Increased Clp1 levels lead to suppression of the b-pathway through direct interaction of Clp1 with bW and Rbf1. The consequence of these regulatory cross-connections are (1) the rapid release of the G2 cell cycle block, (2) efficient transition of developmental programs, and (3) the establishment of a developmental checkpoint to time fungal development and the capacity for increased secretion of effector molecules.[See online article for color version of this figure.]
Paper: Crosstalk between the Unfolded Protein Response and Pathways That Regulate Pathogenic Development in Ustilago maydis. Kai Heimel, et al. Plant Cell. 2013 Oct;25(10):4262-4277. PMC3877826, F9
Pathway figure: Model of  Interaction with the b-Dependent Developmental Control Pathway.(A) Filamentous growth is triggered by bE/bW-dependent induction of rbf1 expression
